EC 3.2.1.6: endo-1,3(4)-beta-glucanase

Reaction catalysed:
- Endohydrolysis of (1->3)- or (1->4)-linkages in beta-D-glucans when the glucose residue whose reducing group is involved in the linkage to be hydrolyzed is itself substituted at C-3
Other names: endo-1,3-beta-glucanase; endo-1,4-beta-glucanase; laminarinase
Comments:
- Substrates include laminarin, lichenin and cereal D-glucans.
- Different from EC 3.2.1.39 and EC 3.2.1.52.
Class: Hydrolases (EC 3.-.-.-) > Glycosylases (EC 3.2.-.-) > Glycosidases, i.e. enzymes hydrolyzing O- and S-glycosyl compounds (EC 3.2.1.-)

Swiss-Prot proteins (12 in 10 organisms):
- Aspergillus clavatus (strain ATCC 1007 / CBS 513.65 / DSM 816 / NCTC 3887 / NRRL 1 / QM 1276 / 107): ACLA_073210 (A1C7B5)
- Aspergillus fischeri (strain ATCC 1020 / DSM 3700 / CBS 544.65 / FGSC A1164 / JCM 1740 / NRRL 181 / WB 181) (Neosartorya fischeri): NFIA_089530 (A1DHY9)
- Aspergillus flavus (strain ATCC 200026 / FGSC A1120 / IAM 13836 / NRRL 3357 / JCM 12722 / SRRC 167): AFLA_105200 (B8N7S7)
- Aspergillus fumigatus (strain ATCC MYA-4609 / CBS 101355 / FGSC A1100 / Af293) (Neosartorya fumigata): AFUA_2G14360 (Q4X084)
- Aspergillus fumigatus (strain CBS 144.89 / FGSC A1163 / CEA10) (Neosartorya fumigata): AFUB_029980 (B0XTU6)
- Aspergillus nidulans (strain FGSC A4 / ATCC 38163 / CBS 112.46 / NRRL 194 / M139) (Emericella nidulans): xgeA (Q5BAP5)
- Aspergillus niger (strain ATCC MYA-4892 / CBS 513.88 / FGSC A1513): An02g00850 (A2QBQ3)
- Aspergillus oryzae (strain ATCC 42149 / RIB 40) (Yellow koji mold): AO090023000083 (Q2UIE6)
- Solanum lycopersicum (Tomato) (Lycopersicon esculentum): NP24-I (P12670), PR-5x (Q8LPU1), TPM-1 (Q01591)
- Trichophyton mentagrophytes (strain ATCC MYA-4681 / CBS 112371) (Arthroderma benhamiae): ARB_04519 (D4AJR9)
